Relations of Homo sapiens UEVLD in Recon X, through Pathway Commons
The pairs below are inferred automatically from reactions and complexes. Any citations are for those, not for the pair itself.

UEVLD catalyses a step that follows the step catalysed by ALDH1A1 [PMID 2296157, 2440048, 6487654, 11377399, 15240094, 15987839]; ALDH1A2 [PMID 2296157, 2440048, 6487654, 11377399, 15240094, 15987839]; ALDH1A3 [PMID 2296157, 2440048, 6487654, 11377399, 15240094, 15987839]; ALDH3A1 [PMID 2296157, 2440048, 6487654, 11377399, 15240094, 15987839]; ALDH3A2 [PMID 2296157, 2440048, 6487654, 11377399, 15240094, 15987839]; ALDH3B1 [PMID 2296157, 2440048, 6487654, 11377399, 15240094, 15987839]; ALDH3B2 [PMID 2296157, 2440048, 6487654, 11377399, 15240094, 15987839]; ALDH7A1 [PMID 2296157, 2440048, 6487654, 11377399, 15240094, 15987839]; ALDH9A1 [PMID 2296157, 2440048, 6487654, 11377399, 15240094, 15987839]; APRT [PMID 6014, 20958, 2440048, 4383524, 4391087, 7107625 and 6 more]; CTH [PMID 10108, 21765, 6461656, 10727430, 15189131]; CYB5D1 [PMID 2440048, 11377399, 15240094, 18831974]; GOT1 [PMID 7054184, 7113743, 15189131]; GPT [PMID 2440048, 11377399, 11863375, 15240094]; GPT2 [PMID 2440048, 11377399, 11863375, 15240094]; HPRT1 [PMID 6014, 20958, 2440048, 4383524, 4391087, 7107625 and 6 more]; LDHD [PMID 2440048, 11377399, 11955284, 12127981, 15240094]; ME1 [PMID 1993674, 2440048, 11377399, 15240094]; MPST [PMID 2440048, 4828222, 11377399, 15240094]; NME1 [PMID 2440048, 8967971, 10585400, 11377399, 15240094]; NME1-NME2 [PMID 2440048, 8967971, 10585400, 11377399, 15240094]; NME2 [PMID 2440048, 8967971, 10585400, 11377399, 15240094]; NME3 [PMID 2440048, 8967971, 10585400, 11377399, 15240094]; NME4 [PMID 2440048, 8967971, 10585400, 11377399, 15240094]; NME5 [PMID 2440048, 8967971, 10585400, 11377399, 15240094].
UEVLD catalyses a step that follows the step catalysed by NME6 [PMID 2440048, 8967971, 10585400, 11377399, 15240094]; NME7 [PMID 2440048, 8967971, 10585400, 11377399, 15240094]; PKLR [PMID 2440048, 8967971, 10585400, 11377399, 15240094]; PKM [PMID 2440048, 8967971, 10585400, 11377399, 15240094]; SDS [PMID 10108, 21765, 12361482]; SLC16A3 [PMID 10108, 21765, 2440048, 7835905, 8476015, 9425115 and 11 more]; SLC16A7 [PMID 10108, 21765, 2440048, 7835905, 8476015, 9425115 and 12 more]; SLC16A8 [PMID 2440048, 7835905, 8476015, 9425115, 9508842, 9649795 and 9 more]; SLC7A6 [PMID 2440048, 11377399, 12739169, 15240094]; SLC7A9 [PMID 10108, 21765, 2440048, 11377399, 12739169, 15240094]; TMEM54 [PMID 2440048, 11377399, 15240094].
UEVLD catalyses a step that precedes the step catalysed by APRT [PMID 6014, 20958, 2440048, 4383524, 4391087, 7107625 and 6 more]; AQP9 [PMID 2440048, 9733774, 11377399, 12096044, 15240094, 16126913]; CAD [PMID 2440048, 6469715, 10347152, 11377399, 15240094]; CYB5D1 [PMID 2440048, 11377399, 15240094, 18831974]; GOT1 [PMID 7054184, 7113743, 15189131]; GPT [PMID 2440048, 11377399, 11863375, 15240094]; GPT2 [PMID 2440048, 11377399, 11863375, 15240094]; HPRT1 [PMID 6014, 20958, 2440048, 4383524, 4391087, 7107625 and 6 more]; LDHD [PMID 2440048, 11377399, 11955284, 12127981, 15240094]; MPST [PMID 4828222, 7054184]; NME1 [PMID 1296212, 2440048, 3003500, 4762917, 4797019, 4822504 and 6 more]; NME1-NME2 [PMID 1296212, 2440048, 3003500, 4762917, 4797019, 4822504 and 6 more]; NME2 [PMID 1296212, 2440048, 3003500, 4762917, 4797019, 4822504 and 6 more]; NME3 [PMID 1296212, 2440048, 3003500, 4762917, 4797019, 4822504 and 6 more]; NME4 [PMID 1296212, 2440048, 3003500, 4762917, 4797019, 4822504 and 6 more]; NME5 [PMID 1296212, 2440048, 3003500, 4762917, 4797019, 4822504 and 6 more]; NME6 [PMID 1296212, 2440048, 3003500, 4762917, 4797019, 4822504 and 6 more]; NME7 [PMID 1296212, 2440048, 3003500, 4762917, 4797019, 4822504 and 6 more]; PKLR [PMID 1296212, 2440048, 3003500, 4762917, 4797019, 4822504 and 6 more]; PKM [PMID 1296212, 2440048, 3003500, 4762917, 4797019, 4822504 and 6 more]; SLC16A3 [PMID 10108, 21765, 2440048, 7835905, 8476015, 9425115 and 11 more]; SLC16A7 [PMID 10108, 21765, 2440048, 7835905, 8476015, 9425115 and 12 more]; SLC16A8 [PMID 2440048, 7835905, 8476015, 9425115, 9508842, 9649795 and 9 more]; SLC7A6 [PMID 2440048, 11377399, 12739169, 15240094]; SLC7A9 [PMID 10108, 21765, 2440048, 11377399, 12739169, 15240094].
UEVLD controls consumption of (S)-lactate [PMID 2440048, 11377399, 15240094]; 2-hydroxybutyric acid [PMID 10108, 21765]; 2-oxobutanoate [PMID 10108, 21765]; 3-Mercapto-lactic acid [PMID 7054184]; 3-mercaptopyruvate [PMID 7054184]; glyoxylate [PMID 9038835, 9604807, 9783918, 12768081]; pyruvate [PMID 2440048, 11377399, 15240094].
UEVLD controls production of (S)-lactate [PMID 2440048, 11377399, 15240094]; 2-hydroxybutyric acid [PMID 10108, 21765]; 2-oxobutanoate [PMID 10108, 21765]; 3-Mercapto-lactic acid [PMID 7054184]; 3-mercaptopyruvate [PMID 7054184]; oxalate(2-) [PMID 9038835, 9604807, 9783918, 12768081]; pyruvate [PMID 2440048, 11377399, 15240094].